ATM-NBN complex
Homo sapiens, CORUM

NBS1 (NBN) was co-immunoprecipitated by the ATM antibody from untreated cells and in increased quantities from cells treated with ionizing radiation. The results indicate that phosphorylation of Ser 278 and Ser 343 in NBS1 contributes to both cellular resistance to ionizing radiation and formation of foci that contain NBS1 in response to ionizing radiation.

Synonyms: ATM-NBS1 complex
Functions: cell cycle checkpoint signaling; nucleus; protein phosphorylation; DNA damage response; response to radiation; protein autophosphorylation
Disease: Ataxia-telangiectasia (A-T) and Nijmegen breakage syndrome (NBS) are recessive genetic disorders with susceptibility to cancer and similar cellular phenotypes. The protein product of the gene responsible for A-T, designated ATM, is a member of a family of kinases characterized by a carboxy-terminal phosphatidylinositol 3-kinase-like domain.
Cell line: lymphoblast NAT10 cells, A-T (GM09607)cell line, NBS1-LBI cell line, HeLa cells
Purification: anti bait coimmunoprecipitation; anti tag coimmunoprecipitation; pull down
Reference: PMID 10839544

Subunits (2):
- NBN (nibrin): Nibrin
- ATM (ATM serine/threonine kinase): Serine-protein kinase ATM
